EC 5.6.1.8: myosin ATPase

Reaction catalysed:
- ATP + H2O + myosin bound to actin filament at position(n) = ADP + phosphate + myosin bound to actin filament at position(n+1)
Comments:
- Proteins of the contractile apparatus of muscle and nonmuscle cells; myosin molecule consists of two heavy chains (about 200 kDa) and two pairs of light chains (15-27 kDa).
- The head region of the heavy chain contains actin- and ATP-binding sites.
- ATP hydrolysis provides energy for actomyosin contraction.
- Formerly EC 3.6.1.32 and EC 3.6.4.1.
Class: Isomerases (EC 5.-.-.-) > Isomerases altering macromolecular conformation (EC 5.6.-.-) > Enzymes altering polypeptide conformation or assembly (EC 5.6.1.-)
